meox1 (ZFIN:ZDB-GENE-040718-149)
GO-CAM causal activity model. Organism: Danio rerio.

Annotated activities:
- meox1 has chromatin binding [direct assay: PMID 25119043]
- meox1 acts causally upstream of or within skeletal system development [mutant phenotype: PMID 30277257]
- meox1 acts causally upstream of or within hemopoiesis [mutant phenotype: PMID 25119043]
- meox1 acts causally upstream of or within muscle cell development [mutant phenotype: PMID 25119043]
- meox1 acts causally upstream of or within somite development [mutant phenotype: PMID 25119043]
- meox1 acts causally upstream of or within developmental pigmentation [mutant phenotype: PMID 9007256]
Other statements:
- meox1 (located in nucleus) [direct assay: PMID 25119043]